L-phenylalanine Biosynthesis

ModelSEED biochemistry holds 18 reactions in this class.

Broader classes: Proteinogenic Amino Acid Biosynthesis; Amino Acid Biosynthesis

Pathways whose reactions all fall in this class (7):
- 3-dehydroquinate biosynthesis I (2 reactions)
- chorismate biosynthesis from 3-dehydroquinate (10 reactions)
- chorismate biosynthesis I (12 reactions)
- L-phenylalanine biosynthesis I (3 reactions)
- L-phenylalanine biosynthesis II (3 reactions)
- L-phenylalanine biosynthesis III (cytosolic, plants) (2 reactions)
- superpathway of L-phenylalanine biosynthesis (15 reactions)